Permethrin
Gallus gallus, Comparative Toxicogenomics Database, MeSH D026023

Interactions in context:
- Permethrin binds to and results in increased activity of ESR1 protein (PMID 33049310)
